Increased Sodium-sensitive hypertension leads to Chronic kidney disease
Key event relationship 2329, AOP-Wiki
Upstream event: Increased Sodium-sensitive hypertension
Downstream event: Chronic kidney disease

Part of:
- Hyperactivation of ACE/Ang-II/AT1R axis leading to chronic kidney disease (AOP 384)